multiple organisms: enzymatic reactions outside pathways, EC 5.5

Source: MetaCyc

Reactions:
- 2-chloro-4-methyl-cis-dienelactone <=> 2-chloro-4-methyl-cis,cis-muconate + H+ (EC 5.5.1.7; RXN-9898)
   enzyme: 2-chloro-4-methyl-cis,cis-muconate cycloisomerase, gene not recorded (protein chloromuconate cycloisomerase subunit)
- geranylgeranyl diphosphate => (13E)-labda-7,13-dien-15-yl diphosphate (EC 5.5.1.30; RXN-14242)
   enzyme: labda-7,13-dienyl diphosphate synthase [Selaginella moellendorffii], encoded by CPSKSL1 (D8SAZ5)
- all-trans neurosporene => β-zeacarotene (EC 5.5.1.19; RXN-8038)
   enzyme: neurosporene β-cyclase [Chlorobium phaeobacteroides DSM 266], encoded by cruB (A1BCY2)
   enzyme: neurosporene β-monocyclase [Chlorobium phaeobacteroides DSM 266], encoded by cruA (A1BDQ4)
   enzyme: neurosporene β-monocyclase [Chlorobaculum tepidum], encoded by cruA (Q8KF75)
   enzyme: neurosporene β-cyclase [Solanum lycopersicum], encoded by CrtL-b (Q43503)
   enzyme: neurosporene β-cyclase [Arabidopsis thaliana], encoded by LYC (At3g10230); located in plastid
- flavuxanthin => sarprenoxanthin (EC 5.5.1.-; RXN-19177)
   enzyme: flavuxanthin γ/ε-cyclase [Corynebacterium glutamicum], encoded by crtYf (Q8NSP7) + crtYe (Q8NSP6)
- 5-chloro-3-methyl-cis-dienelactone <=> 2-chloro-4-methyl-cis,cis-muconate + H+ (EC 5.5.1.7; RXN-9899)
   enzyme: 2-chloro-4-methyl-cis,cis-muconate cycloisomerase, gene not recorded (protein chloromuconate cycloisomerase subunit)
- a carotenoid ψ-end group => a carotenoid β-end group (EC 5.5.1.19; RXN-12496)
   enzyme: lycopene β-cyclase [Synechococcus sp. PCC 7002], encoded by cruA (A5A545)
   enzyme: lycopene β-cyclase [Arabidopsis thaliana], encoded by LYC (At3g10230); located in plastid
   enzyme: lycopene β-cyclase [Brevibacterium linens], encoded by crtYd (Q9KK79) + crtYc (Q9KK78)
   enzyme: lycopene β- cyclase [Solanum lycopersicum], encoded by CrtL-b (Q43503)
   enzyme: lycopene β-cyclase [Xanthophyllomyces dendrorhous], encoded by crtYB (Q7Z859)
   enzyme: lycopene β-cyclase [Oryza sativa], encoded by LYCb (Q6YUU2); cofactors: FADH2
   enzyme: lycopene β cyclase [Narcissus pseudonarcissus], encoded by LCY1 (Q40424)
   enzyme: lycopene β-cyclase [Pantoea ananatis], encoded by crtY (P21687)
- 2,5-dichloro-4-methyl-muconolactone <=> 2,5-dichloro-3-methyl-muconate + H+ (EC 5.5.1.7; RXN-10109)
   enzyme: 2,5-dichloro-3-methyl-muconate 1,4 cycloisomerase, gene not recorded (protein chloromuconate cycloisomerase subunit)
- auraviketone <=> methyl nogalonate (EC 5.5.1.23; RXN-14876)
   enzyme: nogaloate methyl ester cyclase [Streptomyces galilaeus], encoded by aknH (O52646)
- (+)-2-chloromuconolactone <=> 2-chloro-cis,cis-muconate + H+ (EC 5.5.1.7; RXN-9861)
   enzyme: 2-chloro-cis,cis-muconate cycloisomerase, gene not recorded (protein chloromuconate cycloisomerase)
   enzyme: (+)-2-chloromuconate cycloisomerase [Ralstonia eutropha], encoded by tfdDI (Reut_D6465)
- H+ + cis-dienelactone + fluoride <=> (+)-5-fluoromuconolactone (EC 5.5.1.-; RXN-10124)
   enzyme: 5-fluoromuconolactone dehalogenase, encoded by clcF (Q8G9L0)
- β-zeacarotene => 7,8-dihydro-β-carotene (EC 5.5.1.19; RXN-19150)
   enzyme: β-zeacarotene β-monocyclase [Chlorobaculum tepidum], encoded by cruA (Q8KF75)
   enzyme: β-zeacarotene β-cyclase [Chlorobium phaeobacteroides DSM 266], encoded by cruB (A1BCY2)
- H+ + 3-methyl-cis-dienelactone + chloride <=> 5-chloro-3-methyl-cis-dienelactone (EC 5.5.1.-; RXN-10088)
   enzyme: 5-chloro-3-methyl-muconolactone isomerase [Ralstonia eutropha], encoded by catC (Reut_A1690)
- all-trans neurosporene => α-zeacarotene (EC 5.5.1.18; RXN-8040)
   enzyme: neurosporene ε cyclase [Arabidopsis thaliana], encoded by LUT2 (At5g57030); located in plastid
